AXIN2 (axin 2)
Signalling relations curated in SPIKE. Organism: Homo sapiens.

Member of: Axin/GSK3  (complex); AXIN1/2 (family)
Upstream: MIR34A inhibits (-) AXIN2. Luciferase activity assay [Lee 2009, PMID 19336450]
Upstream: E2F1 activates (+) AXIN2 by transcription regulation. Generated from Curie catalysis cre907 and reaction () [Calzone 2008, PMID 18319725]